Transcription factor: NEUROG2 (neurogenin 2)
Organism: Homo sapiens
Source: CollecTRI
Content: signed transcription factor to target gene interactions collected from curated and text-mined resources

Activated targets (10):
- NEUROD4 (neuronal differentiation 4): GEREDB; PMID 20214951
- NEUROD1 (neuronal differentiation 1): ExTRI, Pavlidis2021; PMID 21931278, 22674256, 22735158
- ZBTB18 (zinc finger and BTB domain containing 18): Pavlidis2021; PMID 23395638
- EOMES (eomesodermin): Pavlidis2021; PMID 22735158
- DLL3 (delta like canonical Notch ligand 3): ExTRI, Pavlidis2021; PMID 19389376
- JAG2 (jagged canonical Notch ligand 2): Pavlidis2021; PMID 19191219
- RND2 (Rho family GTPase 2): ExTRI, Pavlidis2021; PMID 18690213, 22674256
- ELAVL4 (ELAV like RNA binding protein 4): Pavlidis2021; PMID 22895702
- DLL1 (delta like canonical Notch ligand 1): Pavlidis2021; PMID 17141158, 22674256
- BTG2 (BTG anti-proliferation factor 2): Pavlidis2021; PMID 19191219

Repressed targets (7):
- PAX6 (paired box 6): ExTRI, GEREDB; PMID 11502253, 16237179
- ETV1 (ETS variant transcription factor 1): Pavlidis2021; PMID 22735158
- CCND1 (cyclin D1): NTNU curated; PMID 22547683
- CCNE2 (cyclin E2): ExTRI, NTNU curated; PMID 22547683
- RTL1 (retrotransposon Gag like 1): Pavlidis2021; PMID 23139813
- ASCL1 (achaete-scute family bHLH transcription factor 1): ExTRI, GEREDB, Pavlidis2021; PMID 16766700, 23139813
- DLK1 (delta like non-canonical Notch ligand 1): Pavlidis2021; PMID 23139813

Targets with no sign in the literature, counted as activated by default (9):
- FEZF1 (FEZ family zinc finger 1): ExTRI; PMID 20431123
- NEUROG2 (neurogenin 2): ExTRI; PMID 21931278, 22688703
- ATOH7 (atonal bHLH transcription factor 7): ExTRI; PMID 15342472, 17971452
- FEZF2 (FEZ family zinc finger 2): ExTRI; PMID 20431123
- RAP1B (RAP1B, member of RAS oncogene family): ExTRI; PMID 18690213
- PCSK6 (proprotein convertase subtilisin/kexin type 6): ExTRI; PMID 11736660
- HES1 (hes family bHLH transcription factor 1): ExTRI; PMID 21259317, 21931278
- PAX3 (paired box 3): ExTRI; PMID 21169561
- SIRT1 (sirtuin 1): ExTRI; PMID 21169561
